MNXR104127: reaction in the MetaNetX namespace

Reaction: 4 CMP (MNXM1103302) + S4lndl4fn4m2masn (MNXM165146) = 4 CMP-N-acetyl-beta-neuraminate (MNXM1103953) + Lndl4fn4m2masn (MNXM164896)
Not balanced or not checked.
Compounds:
- CMP (MNXM1103302; chebi:60377), C9H12N3O8P, charge -2, SMILES NC1=NC(=O)N([C@@H]2O[C@H](COP(=O)([O-])[O-])[C@@H](O)[C@H]2O)C=C1
- S4lndl4fn4m2masn (MNXM165146; biggM:s4lndl4fn4m2masn)
- CMP-N-acetyl-beta-neuraminate (MNXM1103953; chebi:57812), C20H29N4O16P, charge -2, SMILES CC(=O)N[C@H]1[C@H]([C@H](O)[C@H](O)CO)O[C@](OP(=O)([O-])OC[C@H]2O[C@@H](N3C=CC(N)=NC3=O)[C@H](O)[C@@H]2O)(C(=O)[O-])C[C@@H]1O
- Lndl4fn4m2masn (MNXM164896; biggM:lndl4fn4m2masn)

The same reaction in each source database:
- BiGG S23TN11g: 4 H+ + 4 CMP C9H12N3O8P + S4lndl4fn4m2masn[g] = 4 CMP-N-acetylneuraminate + Lndl4fn4m2masn[g]
